Organism: Homo sapiens
Source: DisGeNet, disease

Members (5):
- COL1A1, COL1A2, CRTAP, P3H1, PPIB

Category: Osteogenesis imperfecta, dominant perinatal lethal